CLDN3 (Homo sapiens): relations recorded in PhosphoSitePlus

CLDN3 has its phosphorylation controlled by PRKACA [PMID 15905176].